Reaction: N-Acetyl-O-demethylpuromycin + S-Adenosyl-L-methionine <=> N-Acetylpuromycin + S-Adenosyl-L-homocysteine
KEGG reaction R05676

Equation:
N-Acetyl-O-demethylpuromycin + S-Adenosyl-L-methionine <=> N-Acetylpuromycin + S-Adenosyl-L-homocysteine

Compounds:
- S-Adenosyl-L-methionine (C00019, C15H22N6O5S)
- S-Adenosyl-L-homocysteine (C00021, C14H20N6O5S)
- N-Acetyl-O-demethylpuromycin (C07031, C23H29N7O6)
- N-Acetylpuromycin (C07032, C24H31N7O6)

Substrate-product pairs:
- S-Adenosyl-L-methionine / S-Adenosyl-L-homocysteine (RC00003)
- N-Acetyl-O-demethylpuromycin / N-Acetylpuromycin (RC00392)

Pathways:
- Biosynthesis of various antibiotics (map00998)
- Metabolic pathways (map01100)
- Biosynthesis of secondary metabolites (map01110)

Modules:
- Puromycin biosynthesis, ATP => puromycin (M00889)

Enzymes:
- O-demethylpuromycin O-methyltransferase (EC 2.1.1.38)

Orthologs:
- O-demethylpuromycin O-methyltransferase (dmpM, K12635)

Comment:
- DmpM
- Ref.1. The Journal of Biological chemistry; vol.271, No.3, Jan 19,
- pp.1579-1590, 1996
